Curated chemical-gene interactions, Comparative Toxicogenomics Database
Organism: Anas platyrhynchos

Interactions in context:
- the compound inhibits the reaction [8-((4-chlorophenyl)thio)cyclic-3',5'-AMP results in increased phosphorylation of FRMD4B protein] (PMID 2147426)
- the compound inhibits the reaction [Okadaic Acid results in increased phosphorylation of FRMD4B protein] (PMID 2147426)

Effects on cell and tissue processes:
- the compound inhibits the reaction [8-((4-chlorophenyl)thio)cyclic-3',5'-AMP results in increased positive regulation of ion transmembrane transporter activity], in Erythrocytes (PMID 2147426)
- the compound inhibits the reaction [[8-((4-chlorophenyl)thio)cyclic-3',5'-AMP results in increased positive regulation of ion transmembrane transporter activity] which results in increased uptake of Rubidium], in Erythrocytes (PMID 2147426)
- the compound inhibits the reaction [Okadaic Acid results in increased positive regulation of ion transmembrane transporter activity], in Erythrocytes (PMID 2147426)
- the compound inhibits the reaction [[Okadaic Acid results in increased positive regulation of ion transmembrane transporter activity] which results in increased uptake of Rubidium], in Erythrocytes (PMID 2147426)

Compound: N-(2-aminoethyl)-5-isoquinolinesulfonamide (MeSH C044388)
